Caption: Noise-Induced Epigenetic Reprogramming in Cardiovascular Disease. Transportation noise from road, rail, and aircraft activates central stress pathways, leading to systemic and molecular effects that promote cardiovascular disease. Acoustic stimulation activates the amygdala, hypothalamic–pituitary–adrenal (HPA) axis, and sympathetic nervous system (SNS), resulting in neuroendocrine stress responses, oxidative imbalance, and epigenetic reprogramming. These responses include DNA and histone methylation (Me1), which regulate inflammatory signaling pathways (e.g. CRP) and genes involved in cellular differentiation. In parallel, indirect redox regulation alters the expression of microRNAs (miR-134, miR-183) that suppress mRNAs encoding antioxidant defense proteins and other protective targets against coronary artery disease and depressive disorders. Collectively, these changes represent redox-sensitive, stress-mediated epigenetic mechanisms that link environmental noise exposure to vascular dysfunction, inflammation, and increased cardiovascular risk (designed with Biorender)
Paper: Transportation noise pollution as a cardiovascular risk factor: from epidemiological evidence to mechanistic insights. Thomas Münzel, et al. EXCLI J. 2025;24(NA). PMC12810149, F8
Pathway figure: Transportation noise pollution as a cardiovascular risk factor: from epidemiological evidence to mechanistic insights
